Ortholog: LuxR family transcriptional regulator, quorum-sensing system regulator SdiA
KEGG ortholog K07782
Symbol: sdiA

Pathways
Two-component system (map02020)
Quorum sensing (map02024)
Biofilm formation - Escherichia coli (map02026)

Functional classification
KEGG Orthology (KO) > Brite Hierarchies > Protein families: genetic information processing > Transcription factors
Transcription factors > Prokaryotic type > Helix-turn-helix > LuxR family

Genes in model organisms
Escherichia coli K-12 MG1655: sdiA

Cross-references
COG: COG2771

References
Ahmer BM et al. Salmonella typhimurium encodes an SdiA homolog, a putative quorum sensor of the LuxR family, that regulates genes on the virulence plasmid. J Bacteriol 180:1185-93 (1998) PMID:9495757
